One subsystem of iACB23LX: Novel high-quality model of A. baumannii ATCC 17978 (BioModels MODEL2309120001), a genome-scale metabolic model of Acinetobacter baumannii ATCC 17978: 5 reactions and 4 genes.

- CoA + H2O => 2 H+ + Pantetheine 4'-phosphate + Adenosine 3',5'-bisphosphate in the cytosol. Acyl Carrier Protein Synthase (EC 3.6.1.-), encoded by YP_001083743.1.
- ATP + L-Glutamate => ADP + L-Glutamate 5-phosphate in the cytosol. Glutamate 5-kinase (EC 2.7.2.11), encoded by YP_001085517.2.
- L-Glutamate 5-phosphate + H+ + NADPH => L-Glutamate 5-semialdehyde + NADP+ + Phosphate in the cytosol. Glutamate-5-semialdehyde dehydrogenase (EC 1.2.1.41), encoded by YP_001083544.1.
- L-Glutamate 5-semialdehyde => 1-Pyrroline-5-carboxylate + H2O + H+ in the cytosol. L-glutamate 5-semialdehyde dehydratase (spontaneous), spontaneous (no gene).
- FAD + L-Proline => 1-Pyrroline-5-carboxylate + FADH2 + 3 H+ in the cytosol. Proline dehydrogenase (EC 1.5.-.-, 1.5.99.8), encoded by YP_001084557.1.

Subsystem: Carbapenem biosynthesis